# glucose PTS system EIIB component
KEGG ortholog K02778
Symbol: ptsGb
EC: 2.7.1.199

Reactions catalysed
* Protein N(pi)-phospho-L-histidine + D-Glucose <=> Protein histidine + alpha-D-Glucose 6-phosphate (R02738)

Functional classification
* KEGG Orthology (KO) > Brite Hierarchies > Protein families: signaling and cellular processes > Transporters
* Enzymes > 2. Transferases > 2.7  Transferring phosphorus-containing groups > 2.7.1  Phosphotransferases with an alcohol group as acceptor > 2.7.1.199  protein-Npi-phosphohistidine---D-glucose phosphotransferase
* Transporters > Phosphotransferase system (PTS) > Enzyme II > Glucose-specific II component

Cross-references
* COG: COG1264
* GO: 0005355 0008982 0090564
* TC: 4.A.1.1.1
